VAL transport in Acinetobacter baumannii AYE
Subsystem of iCN718, a genome-scale metabolic model of Acinetobacter baumannii AYE. It holds 2 reactions and 1 gene.

1. L-valine transport via ABC system (VALabc)
   ATP C10H12N5O13P3 [cytosol] + H2O [cytosol] + L-Valine [extracellular space] => ADP C10H12N5O10P2 [cytosol] + H+ [cytosol] + Phosphate [cytosol] + L-Valine [cytosol]

2. L valine reversible transport via proton symport (VALt2r)
   H+ [extracellular space] + L-Valine [extracellular space] => H+ [cytosol] + L-Valine [cytosol]
   Genes: ABAYE_RS08425